6-thioguanosine 5'-diphosphate
Homo sapiens, Comparative Toxicogenomics Database, MeSH C032829

Effects on cell and tissue processes:
- [Azathioprine results in decreased cellular metabolic process] which results in increased abundance of 6-thioguanosine 5'-diphosphate, in Colon, Epithelial Cells, Cell Line, Transformed (PMID 34416244)
- [Mercaptopurine results in decreased cellular metabolic process] which results in increased abundance of 6-thioguanosine 5'-diphosphate, in Colon, Epithelial Cells, Cell Line, Transformed (PMID 34416244)
